sphingomyelin metabolism

Organism: Homo sapiens
Source: HumanCyc (Pathway Commons 12) PWY3DJ-11281

Sphingomyelin is found in all tissues and lipoproteins; for example, it accounts for ~5% of the lipid phosphate in liver and 25% in pancreas (PMID 2187537). Sphingomyelin has a function in signal transduction (PMID 8086039). The plasma membrane of cells is highly enriched in sphingomyelin and is considered largely to be found in the exoplasmic leaflet of the cell membrane. However, there is some evidence that there may also be a sphingomyelin pool in the inner leaflet of the membrane (PMID 2187537). Moreover, neutral sphingomyelinase-2 - an enzyme that breaks down sphingomyelin into ceramide has been found to localise exclusively to the inner leaflet further suggesting that there may be sphingomyelin present there. Sphingomyelin can accumulate in a rare hereditary disease called Niemann-Pick Disease. It is caused by a deficiency in the enzyme sphingomyelinase, which causes the accumulation of sphingomyelin in spleen, liver, lungs, bone marrow, and the brain, causing irreversible neurological damage.
Evidence (PubMed): 8086039, 2187537

Steps in order:

Step 1. a sphingomyelin + H2O → a ceramide + phosphocholine + H+
Equation: a sphingomyelin + H2O => H+ + a ceramide + phosphocholine
Takes place in: cytosol
Catalyst: nSMase (SMPD2) [plasma membrane] | NPP-7 (ENPP7) | aSMase (SMPD1) [lysosome] | Sphingomyelin phosphodiesterase 3 (SMPD3) | Sphingomyelin phosphodiesterase 4 (SMPD4) | neutral sphingomyelinase (AAF19052) [plasma membrane] (EC 3.1.4.12)
Where:
  a ceramide: any of a plant ceramide (I), N-acylsphingosine 1-phosphate, N-acylsphinganine, an alpha hydroxyphytoceramide, a plant ceramide 1-phosphate
Followed by: step 2

Step 2. a ceramide + a phosphatidylcholine ↔ a sphingomyelin + a 1,2-diacylglycerol
Equation: a phosphatidylcholine + a ceramide => a 1,2-diacylglycerol + a sphingomyelin
Takes place in: cytosol
Catalyst: Phosphatidylcholine:ceramide cholinephosphotransferase 2 (SGMS2) | SMSr (SAMD8) | Phosphatidylcholine:ceramide cholinephosphotransferase 1 (SGMS1) (EC 2.7.8.27)
Where:
  a 1,2-diacylglycerol = 1,2-diacyl-sn-glycerol
Followed by: step 1, step 3

Step 3. a sphingomyelin + H2O → a fatty acid + sphingosylphosphorylcholine
Equation: a sphingomyelin + H2O => sphingosylphosphorylcholine + a fatty acid
Takes place in: cytosol
Catalyst: sphingomyelin deacylase (MONOMER-16542) (EC 3.5.1.109)
Where:
  a fatty acid = fatty acid
Evidence (PubMed): 19443184

Participating genes (10): AAF19052, ENPP7, MONOMER-16542, SAMD8, SGMS1, SGMS2, SMPD1, SMPD2, SMPD3, SMPD4